Caption: A model is presented illustrating how the closure of plasmodesmata is mediated by PDLP5 during immune responses: PDLP5 induced by the salicylic acid (SA) signaling pathway (1) stimulates the enzymatic activity of yet-to-be-identified callose synthase (2), which enhances callose accumulation at plasmodesmata (PD) (3). How this activation occurs remains to be discovered. Accumulation of plasmodesmal callose leads to the closure of plasmodesmata (4). PDLP5 contains an extracellular domain that may function in perceiving a putative signal or ligands (triangles), generation of which is dependent on salicylic acid pathway (SA) pathway (dashed arrows). The signal perception by PDLP5 may be required for the PDLP5 function in activating callose synthase (2) and/or feedback regulation of the SA pathway (5). LYM2, anchored to the membrane via glycosylphosphatidylinositol modification, binds to chitin derived from a fungal pathogen, which by an unknown mechanism closes plasmodesmata.
Paper: New and old roles of plasmodesmata in immunity and parallels to tunneling nanotubes. Jung-Youn Lee. Plant Sci. ;0:13-20. PMC4147083, F3
Pathway figure: New and old roles of plasmodesmata in immunity and parallels to tunneling nanotubes
